# NrfR regulon

Organism: Bacteroides plebeius DSM 17135
Source: RegPrecise 3
Regulator type: Transcription factor
Regulation mode: activator
Size: 5 genes in 1 operons
Method: comparative genomics reconstruction; positions are relative to the first gene's start codon

Regulated operons:
Operon nrfH-nrfA-nrfI-nrfE-nrfP
  Site: GGTGTCATATTTATTACACC at 27 (score 6)
  nrfH (BACPLE_01440): Cytochrome c nitrite reductase, small subunit NrfH
  nrfA (BACPLE_01441): Cytochrome c552 precursor (EC 1.7.2.2)
  nrfI (BACPLE_01442): Cytochrome c biogenesis protein
  nrfE (BACPLE_01443): Cytochrome c biogenesis protein
  nrfP (BACPLE_01444): Predicted porin, associated with nitrate respiration

Biological process: Nitrate and nitrite respiration
Effector: Nitrite
Regulator family: CRP
Regulator locus tag: BACPLE_01445
Regulog: NrfR - Bacteroidaceae
